Text mining of the figure suggests these Homo sapiens genes: AR, ESR1, PGR, FOXA1, GSK3B

Caption: miR-9-5p negatively regulates the androgen receptor (AR) and oestrogen receptor (ER). Hormone receptor downstream effects are mediated by the NF-kB complex that, in turn, is likely to induce miR-9-5p expression.
Paper: Stepwise analysis of MIR9 loci identifies miR-9-5p to be involved in Oestrogen regulated pathways in breast cancer patients. Raffaela Barbano, et al. Sci Rep. 2017;7:45283. PMC5366901, F4
Pathway figure: Stepwise analysis of MIR9 loci identifies miR-9-5p to be involved in Oestrogen regulated pathways in breast cancer patients
